Organism: Escherichia coli O157:H7

Member: L-rhamnose mutarotase, gene rhaM (Z5445), UniProt Q8X8A2, EC 5.1.3.32
  alpha-L-rhamnose = beta-L-rhamnose [RHEA:25584]
  Location: Cytoplasm
  Evidence for the pathway: by sequence model

Pathway: L-rhamnose metabolism (carbohydrate metabolism) in Escherichia coli O157:H7.
